Mechanotransduction Regulates Reprogramming Enhancement in Adherent 3D Keratocyte Cultures
Mechanotransduction Regulates Reprogramming Enhancement in Adherent 3D Keratocyte Cultures. Shenyang Li, et al. Front Bioeng Biotechnol. 2021;9:709488. PMC8460903, F5

Signaling pathway diagram based on RNA-seq analysis. According to DEGs, the KEGG mapper database and the literature, the diagram associated with facilitating reprogramming highlights mechanotransduction-related, mesenchymal-to-epithelial transition (MET)-related and hypoxia-related signaling pathways.

Possible Homo sapiens genes, matched automatically to the figure's text: FMOD, RHO, SMAD2, SMAD3, SMAD5, SMAD1
